Organism: Mammalia
Source: CORUM 5.0

Subunits:
CRHR2
GNAS
Gnb1
Gng2
UCN

Complex: CRHR1-GNAS-Gnb1-Gng2-UCN complex